Recon 2: Vitamin E metabolism
Organism: Homo sapiens
24 reactions and 3 genes.

1. RE2327 (RE2327C)
   ubiquinone-10 + alpha-tocopheryl hydroquinone ⇌ Ubiquinol-10 + alpha-tocopheryl quinone  (cytosol)
   Evidence: PMID 9223282

2. RE2373 (RE2373C)
   8alpha-hydroxytocopherone ⇌ alpha-tocopheryl quinone  (cytosol)
   Evidence: PMID 10385606

3. RE2375 (RE2375C)
   Water + 7,8-epoxy-8alpha-hydroperoxytocopherone ⇌ Hydrogen peroxide + 5,6-epoxy-alpha-tocopheryl quinone  (cytosol)
   Evidence: PMID 10385606

4. RE2377 (RE2377C)
   Water + 4alpha,5-epoxy-8alpha-hydroperoxytocopherone ⇌ Hydrogen peroxide + 2,3-epoxy-alpha-tocopheryl quinone  (cytosol)
   Evidence: PMID 10385606

5. RE2382 (RE2382C), EC 1.14.13.30
   O2 + proton + Nicotinamide adenine dinucleotide phosphate - reduced + (+)-gama-tocopherol → Water + Nicotinamide adenine dinucleotide phosphate + 13'-hydroxy-gama-tocopherol  (cytosol)
   Evidence: PMID 11997390

6. RE2398 (RE2398C), EC 1.14.13.30
   2 O2 + proton + 2 Nicotinamide adenine dinucleotide phosphate - reduced + 13'-hydroxy-gama-tocopherol → 3 Water + 2 Nicotinamide adenine dinucleotide phosphate + 13'-carboxy-gama-tocopherol  (cytosol)
   Evidence: PMID 11997390

7. RE2382 (RE2382R), EC 1.14.13.30
   O2 + proton + Nicotinamide adenine dinucleotide phosphate - reduced + (+)-gama-tocopherol → Water + Nicotinamide adenine dinucleotide phosphate + 13'-hydroxy-gama-tocopherol  (endoplasmic reticulum)
   Genes: (CYP4F2) or (CYP4F3) or (CYP4F22)
   Evidence: PMID 11997390

8. RE2398 (RE2398R), EC 1.14.13.30
   2 O2 + proton + 2 Nicotinamide adenine dinucleotide phosphate - reduced + 13'-hydroxy-gama-tocopherol → 3 Water + 2 Nicotinamide adenine dinucleotide phosphate + 13'-carboxy-gama-tocopherol  (endoplasmic reticulum)
   Genes: (CYP4F2) or (CYP4F3) or (CYP4F22)
   Evidence: PMID 11997390

9. RE2387 (RE2387C), EC 1.14.13.30
   O2 + proton + Nicotinamide adenine dinucleotide phosphate - reduced + (+)-alpha-tocopherol → Water + Nicotinamide adenine dinucleotide phosphate + 13'-hydroxy-alpha-tocopherol  (cytosol)
   Evidence: PMID 11997390

10. RE2383 (RE2383C), EC 1.14.13.30
   2 O2 + proton + 2 Nicotinamide adenine dinucleotide phosphate - reduced + 13'-hydroxy-alpha-tocopherol → 3 Water + 2 Nicotinamide adenine dinucleotide phosphate + 13'-carboxy-alpha-tocopherol  (cytosol)
   Evidence: PMID 11997390

11. RE2387 (RE2387R), EC 1.14.13.30
   O2 + proton + Nicotinamide adenine dinucleotide phosphate - reduced + (+)-alpha-tocopherol → Water + Nicotinamide adenine dinucleotide phosphate + 13'-hydroxy-alpha-tocopherol  (endoplasmic reticulum)
   Genes: (CYP4F2) or (CYP4F3) or (CYP4F22)
   Evidence: PMID 11997390

12. RE2383 (RE2383R), EC 1.14.13.30
   2 O2 + proton + 2 Nicotinamide adenine dinucleotide phosphate - reduced + 13'-hydroxy-alpha-tocopherol → 3 Water + 2 Nicotinamide adenine dinucleotide phosphate + 13'-carboxy-alpha-tocopherol  (endoplasmic reticulum)
   Genes: (CYP4F2) or (CYP4F3) or (CYP4F22)
   Evidence: PMID 11997390

13. RE2533 (RE2533C)
   carbon dioxide + peroxynitrite ⇌ nitrosoperoxycarbonate  (cytosol)
   Evidence: PMID 9425126

14. RE2704 (RE2704C)
   (+)-gama-tocopherol → proton + Nitrite + gama-tocopheroxyl radical  (cytosol)
   Evidence: PMID 9789014 Closed in the default model.

15. RE2705 (RE2705C)
   Nitrite + gama-tocopheroxyl radical ⇌ 5-nitro-gama-tocopherol  (cytosol)
   Evidence: PMID 11890747, 9789014

16. RE2948 (RE2948C)
   proton + (+)-gama-tocopherol + peroxynitrite ⇌ Water + 5-nitro-gama-tocopherol  (cytosol)
   Evidence: PMID 11890747

17. RE3636 (RE3636C)
   Water + gama-tocopheroxyl radical ⇌ proton + 8alpha-hydroxy-gama-tocopherone  (cytosol)
   Evidence: PMID 10385606, 11722951, 9789014

18. RE3295 (RE3295C)
   8alpha-hydroxy-gama-tocopherone ⇌ gama-tocopheryl quinone  (cytosol)
   Evidence: PMID 11722951, 9789014

19. RE3440 (RE3440C), EC 1.14.13.30
   2 O2 + proton + 2 Nicotinamide adenine dinucleotide phosphate - reduced + 13'-hydroxy-gama-tocotrienol → 3 Water + 2 Nicotinamide adenine dinucleotide phosphate + 13'-carboxy-gama-tocotrienol  (cytosol)
   Evidence: PMID 10191290, 11997390, 12368403

20. RE3440 (RE3440R), EC 1.14.13.30
   2 O2 + proton + 2 Nicotinamide adenine dinucleotide phosphate - reduced + 13'-hydroxy-gama-tocotrienol → 3 Water + 2 Nicotinamide adenine dinucleotide phosphate + 13'-carboxy-gama-tocotrienol  (endoplasmic reticulum)
   Genes: (CYP4F2) or (CYP4F3) or (CYP4F22)
   Evidence: PMID 10191290, 11997390, 12368403

21. RE3464 (RE3464C), EC 1.14.13.30
   O2 + proton + Nicotinamide adenine dinucleotide phosphate - reduced + alpha-tocotrienol → Water + Nicotinamide adenine dinucleotide phosphate + 13'-hydroxy-alpha-tocotrienol  (cytosol)
   Evidence: PMID 10191290, 11997390, 12368403

22. RE3370 (RE3370C), EC 1.14.13.30
   2 O2 + proton + 2 Nicotinamide adenine dinucleotide phosphate - reduced + 13'-hydroxy-alpha-tocotrienol → 3 Water + 2 Nicotinamide adenine dinucleotide phosphate + 13'-carboxy-alpha-tocotrienol  (cytosol)
   Evidence: PMID 10191290, 11997390, 12368403

23. RE3464 (RE3464R), EC 1.14.13.30
   O2 + proton + Nicotinamide adenine dinucleotide phosphate - reduced + alpha-tocotrienol → Water + Nicotinamide adenine dinucleotide phosphate + 13'-hydroxy-alpha-tocotrienol  (endoplasmic reticulum)
   Genes: (CYP4F2) or (CYP4F3) or (CYP4F22)
   Evidence: PMID 10191290, 11997390, 12368403

24. RE3370 (RE3370R), EC 1.14.13.30
   2 O2 + proton + 2 Nicotinamide adenine dinucleotide phosphate - reduced + 13'-hydroxy-alpha-tocotrienol → 3 Water + 2 Nicotinamide adenine dinucleotide phosphate + 13'-carboxy-alpha-tocotrienol  (endoplasmic reticulum)
   Genes: (CYP4F2) or (CYP4F3) or (CYP4F22)
   Evidence: PMID 10191290, 11997390, 12368403